Ferroptosis: molecular mechanisms and health implications
Ferroptosis: molecular mechanisms and health implications. Daolin Tang, et al. Cell Res. 2021 Feb;31(2):107-125. PMC8026611, F7

a CD8+ T cell-mediated IFNG release inhibits SLC7A11 expression in cancer cells through activation of the STAT1 pathway, thereby inducing tumor cell ferroptosis. b Ferroptotic cancer cell-mediated KRASG12D release increases M2 macrophage polarization through activation of the STAT3 pathway, thereby limiting antitumor immunity.

Automatic matches of the figure's words to Homo sapiens gene names (unchecked): ATG5, IFNG, RAB27A, IFNGR2, IFNGR1, STAT1, AGER, SLC7A11, STAT3, IL10, ARG1, TGFB1, GPX4, JAK1, JAK2, SLC3A2
